CTCF (CCCTC-binding factor) (part 3 of 4)
Homo sapiens, OmniPath curated transcription factor targets

Targets, with the resources that list them, continued:
- MB: CollecTRI, DoRothEA, DoRothEA-A, ENCODE-proximal, JASPAR, ORegAnno, PAZAR; PMID 22951020
- MBNL3: DoRothEA, ENCODE-distal, PAZAR
- MC3R: DoRothEA, ENCODE-proximal, HOCOMOCO, JASPAR, PAZAR
- MCFD2: DoRothEA, ENCODE-distal, PAZAR
- MCM10: CollecTRI, DoRothEA, DoRothEA-A, HOCOMOCO, JASPAR, ORegAnno, PAZAR; PMID 22951020
- MCM5: DoRothEA, ENCODE-distal, PAZAR
- MDP1: DoRothEA, ENCODE-proximal, PAZAR
- MED20 (mediator complex subunit 20): ARACNe-GTEx, DoRothEA, ENCODE-proximal, PAZAR
- MED23: DoRothEA, ENCODE-proximal, PAZAR
- MED4: DoRothEA, ENCODE-proximal, PAZAR
- MEGF6 (multiple EGF like domains 6): DoRothEA, PAZAR; PMID 20219941, 21795385
- MEGF8: DoRothEA, ENCODE-proximal, PAZAR
- MEIOB: DoRothEA, ENCODE-distal, PAZAR
- METAP1: ARACNe-GTEx, DoRothEA, ENCODE-proximal, PAZAR
- METTL25: DoRothEA, ENCODE-proximal, PAZAR
- METTL2A: ARACNe-GTEx, DoRothEA, ENCODE-proximal, PAZAR
- METTL5: DoRothEA, ENCODE-proximal, PAZAR
- METTL8: DoRothEA, ENCODE-distal, PAZAR
- MGAT5B: CollecTRI, DoRothEA, ENCODE-proximal, ExTRI, HOCOMOCO, JASPAR, PAZAR, SIGNOR; PMID 21771782
- MGRN1: DoRothEA, ENCODE-proximal, PAZAR
- MIB2: DoRothEA, PAZAR; PMID 20219941
- MICAL2: DoRothEA, ENCODE-proximal, PAZAR, ReMap
- MIDN: DoRothEA, ENCODE-proximal, PAZAR
- MIEN1: DoRothEA, ENCODE-proximal, PAZAR
- MIF: DoRothEA, ENCODE-proximal, PAZAR
- MIF4GD (MIF4G domain containing): DoRothEA, ENCODE-proximal, PAZAR
- MIPEP: DoRothEA, ENCODE-proximal, PAZAR, ReMap
- MIS18BP1: DoRothEA, ENCODE-proximal, PAZAR
- MISO1: DoRothEA, ENCODE-proximal, PAZAR
- MLF2: DoRothEA, ENCODE-proximal, HOCOMOCO, JASPAR, PAZAR
- MLLT11: DoRothEA, ENCODE-proximal, PAZAR
- MLPH: DoRothEA, ENCODE-distal, PAZAR
- MMAA: ARACNe-GTEx, DoRothEA, ENCODE-proximal, PAZAR
- MMEL1: DoRothEA, PAZAR; PMID 20219941
- MMP28: DoRothEA, ENCODE-proximal, PAZAR
- MMRN2: DoRothEA, ENCODE-distal, PAZAR
- MND1: DoRothEA, ENCODE-proximal, PAZAR
- MOG: DoRothEA, ENCODE-proximal, PAZAR
- MOGAT2: DoRothEA, ENCODE-distal, PAZAR
- MOK: DoRothEA, ENCODE-distal, PAZAR
- MORN1: DoRothEA, PAZAR; PMID 20219941, 21795385
- MOV10L1: DoRothEA, ENCODE-proximal, PAZAR
- MPLKIP: DoRothEA, ENCODE-proximal, HOCOMOCO, PAZAR
- MPZL1 (myelin protein zero like 1): DoRothEA, ENCODE-proximal, PAZAR
- MRGBP (MRG domain binding protein): DoRothEA, ENCODE-proximal, PAZAR
- MRGPRF: DoRothEA, ENCODE-distal, PAZAR
- MRO: DoRothEA, ENCODE-proximal, HOCOMOCO, PAZAR
- MRPL10: DoRothEA, ENCODE-proximal, PAZAR
- MRPL11: DoRothEA, ENCODE-proximal, PAZAR
- MRPL17: CollecTRI, DoRothEA, DoRothEA-A, ENCODE-proximal, ORegAnno, PAZAR; PMID 22951020
- MRPL20: DoRothEA, PAZAR; PMID 20219941
- MRPL34: DoRothEA, ENCODE-proximal, PAZAR
- MRPL38: DoRothEA, ENCODE-proximal, HOCOMOCO, JASPAR, PAZAR
- MRPL39: DoRothEA, ENCODE-proximal, JASPAR, PAZAR
- MRPS12: ENCODE-proximal
- MRPS2: DoRothEA, ENCODE-proximal, PAZAR
- MRPS33 (mitochondrial ribosomal protein S33): DoRothEA, ENCODE-proximal, PAZAR
- MTCL2: DoRothEA, ENCODE-proximal, PAZAR
- MTERF1: ARACNe-GTEx, DoRothEA, ENCODE-proximal, HOCOMOCO, JASPAR, PAZAR
- MTF2: DoRothEA, ENCODE-distal, PAZAR
- MTMR6 (myotubularin related protein 6): DoRothEA, ENCODE-proximal, HOCOMOCO, JASPAR, PAZAR
- MTOR: DoRothEA, PAZAR; PMID 21795385
- MTPAP: DoRothEA, ENCODE-distal, PAZAR
- MTRES1: DoRothEA, ENCODE-proximal, PAZAR
- MTRNR2L1: DoRothEA, ENCODE-proximal, PAZAR
- MTRNR2L4: DoRothEA, ENCODE-distal, PAZAR
- MTRNR2L8: DoRothEA, ENCODE-proximal, PAZAR
- MTTP: ENCODE-distal
- MUS81: DoRothEA, ENCODE-proximal, PAZAR
- MXRA8: DoRothEA, PAZAR; PMID 20219941, 21795385
- MYBPC3: DoRothEA, ENCODE-proximal, PAZAR
- MYC: CollecTRI, DoRothEA, ENCODE-proximal, ExTRI, FANTOM4, NTNU.Curated, PAZAR, SIGNOR, TRRUST; PMID 10625678, 12032779, 12524457, 12897849, 1795697, 19568426, 2284094, 24725430 and 3 more
- MYD88 (MYD88 innate immune signal transduction adaptor): CollecTRI, DoRothEA, DoRothEA-A, ORegAnno, PAZAR; PMID 22951020
- MYEOV: DoRothEA, ENCODE-distal, PAZAR
- MYH14: DoRothEA, ENCODE-distal, PAZAR
- MYH3 (myosin heavy chain 3): DoRothEA, ENCODE-distal, PAZAR
- MYH7: DoRothEA, ENCODE-distal, PAZAR
- MYH8: ENCODE-distal
- MYL11: ENCODE-distal
- MYL2: DoRothEA, ENCODE-distal, PAZAR
- MYLIP: DoRothEA, ENCODE-proximal, PAZAR
- MYO16: DoRothEA, ENCODE-distal, PAZAR
- MYO18A (myosin XVIIIA): DoRothEA, ENCODE-proximal, PAZAR, ReMap
- MYO1D: DoRothEA, ENCODE-proximal, PAZAR, ReMap
- MYO1F: DoRothEA, ENCODE-proximal, PAZAR
- MYO1H: DoRothEA, ENCODE-proximal, PAZAR, ReMap
- MYO3B: DoRothEA, ENCODE-distal, PAZAR
- MYO7A: DoRothEA, ENCODE-proximal, HOCOMOCO, JASPAR, PAZAR
- MYRF: DoRothEA, ENCODE-proximal, HOCOMOCO, JASPAR, PAZAR
- MZT2A: DoRothEA, ENCODE-proximal, PAZAR
- MZT2B: DoRothEA, ENCODE-proximal, PAZAR
- N4BP2: DoRothEA, ENCODE-proximal, PAZAR
- NAA20: DoRothEA, ENCODE-proximal, PAZAR
- NABP2: DoRothEA, ENCODE-proximal, PAZAR
- NACA2: DoRothEA, ENCODE-proximal, PAZAR
- NACC1: ENCODE-distal
- NADK: DoRothEA, PAZAR; PMID 20219941
- NAE1: DoRothEA, ENCODE-proximal, HOCOMOCO, JASPAR, PAZAR
- NANOG: CollecTRI, DoRothEA, TRRUST; PMID 22879976
- NAPA: DoRothEA, ENCODE-proximal, PAZAR
- NAPSA: ENCODE-distal
- NBN: CollecTRI, DoRothEA, DoRothEA-A, ENCODE-distal, ENCODE-proximal, HOCOMOCO, JASPAR, ORegAnno, PAZAR; PMID 22951020
- NBPF1: DoRothEA, ENCODE-proximal, PAZAR; PMID 21795385
- NBPF10: DoRothEA, ENCODE-proximal, PAZAR
- NCALD: DoRothEA, ENCODE-distal, PAZAR
- NCBP3: CollecTRI, DoRothEA, DoRothEA-A, ENCODE-proximal, HOCOMOCO, JASPAR, ORegAnno, PAZAR; PMID 22951020
- NCEH1: DoRothEA, ENCODE-proximal, PAZAR
- NCF4: DoRothEA, ENCODE-proximal, PAZAR
- NCKIPSD: DoRothEA, ENCODE-proximal, PAZAR
- NCOA3: DoRothEA, ENCODE-proximal, PAZAR
- NCOA4: ARACNe-GTEx, DoRothEA, ENCODE-proximal, PAZAR
- NDC1: ARACNe-GTEx, DoRothEA, ENCODE-distal, PAZAR
- NDUFA6: DoRothEA, ENCODE-proximal, PAZAR
- NDUFAB1: DoRothEA, ENCODE-proximal, PAZAR
- NDUFAF3: DoRothEA, ENCODE-proximal, PAZAR
- NDUFAF4: DoRothEA, ENCODE-proximal, PAZAR
- NDUFB6 (NADH:ubiquinone oxidoreductase subunit B6): DoRothEA, ENCODE-proximal, PAZAR
- NDUFB7: DoRothEA, ENCODE-proximal, PAZAR
- NECAB1: DoRothEA, ENCODE-distal, PAZAR
- NECAP2: DoRothEA, ENCODE-proximal, PAZAR; PMID 21795385
- NECTIN4 (nectin cell adhesion molecule 4): DoRothEA, ENCODE-distal, PAZAR
- NEDD9: DoRothEA, ENCODE-distal, PAZAR
- NEK8: DoRothEA, ENCODE-proximal, PAZAR
- NEMF: DoRothEA, ENCODE-proximal, JASPAR, PAZAR
- NES: CollecTRI, DoRothEA, DoRothEA-A, ORegAnno, PAZAR; PMID 22951020
- NETO2: DoRothEA, ENCODE-proximal, PAZAR
- NEURL3: DoRothEA, ENCODE-proximal, PAZAR
- NF1: CollecTRI, DoRothEA, ExTRI, PAZAR, TRRUST; PMID 21111075
- NFATC4: DoRothEA, ENCODE-proximal, PAZAR
- NFE2L2: CollecTRI, DoRothEA, DoRothEA-A, HOCOMOCO, JASPAR, ORegAnno, PAZAR; PMID 22951020
- NFIL3 (nuclear factor, interleukin 3 regulated): DoRothEA, ENCODE-proximal, PAZAR
- NFKB2: DoRothEA, ENCODE-proximal, HOCOMOCO, JASPAR, PAZAR
- NFKBIA: DoRothEA, ENCODE-proximal, PAZAR
- NFKBIL1: DoRothEA, ENCODE-distal, ENCODE-proximal, PAZAR
- NHERF1: DoRothEA, ENCODE-distal, PAZAR
- NHLRC1: DoRothEA, ENCODE-proximal, PAZAR
- NIBAN3: DoRothEA, ENCODE-distal, PAZAR
- NINJ1 (ninjurin 1): DoRothEA, ENCODE-distal, PAZAR
- NIPAL3: ENCODE-proximal
- NKG7: ENCODE-distal
- NKIRAS2: DoRothEA, ENCODE-proximal, PAZAR
- NKX2-1: DoRothEA, ENCODE-proximal, PAZAR
- NLE1: DoRothEA, ENCODE-proximal, PAZAR
- NLRP12: DoRothEA, ENCODE-proximal, PAZAR
- NLRX1 (NLR family member X1): DoRothEA, ENCODE-proximal, PAZAR
- NME1: DoRothEA, ENCODE-proximal, PAZAR
- NMUR1: DoRothEA, ENCODE-proximal, HOCOMOCO, PAZAR
- NOB1: DoRothEA, ENCODE-proximal, PAZAR
- NOC2L: DoRothEA, PAZAR; PMID 20219941
- NOC3L: DoRothEA, ENCODE-proximal, PAZAR
- NOD2: DoRothEA, ENCODE-distal, PAZAR
- NOL11: ARACNe-GTEx, DoRothEA, ENCODE-proximal, PAZAR
- NOL7: DoRothEA, ENCODE-proximal, PAZAR
- NOL9: DoRothEA, ENCODE-proximal, HOCOMOCO, JASPAR, PAZAR
- NOM1: DoRothEA, ENCODE-proximal, HOCOMOCO, JASPAR, PAZAR
- NOP10: ENCODE-proximal
- NOP14 (NOP14 nucleolar protein): DoRothEA, ENCODE-proximal, PAZAR
- NOP53: DoRothEA, ENCODE-distal, PAZAR
- NOP9: ENCODE-proximal
- NOS3: DoRothEA, ENCODE-distal, HOCOMOCO, JASPAR, PAZAR
- NOTUM: DoRothEA, ENCODE-distal, ENCODE-proximal, PAZAR
- NPC2: DoRothEA, ENCODE-distal, PAZAR
- NPDC1: DoRothEA, ENCODE-proximal, PAZAR
- NPHP4: DoRothEA, PAZAR; PMID 21795385
- NPPB: DoRothEA, PAZAR; PMID 21795385
- NPPC: DoRothEA, ENCODE-proximal, PAZAR
- NPTN: DoRothEA, ENCODE-proximal, PAZAR
- NPY4R (neuropeptide Y receptor Y4): DoRothEA, ENCODE-proximal, PAZAR
- NR0B2: ENCODE-distal
- NR2C1: DoRothEA, ENCODE-proximal, PAZAR
- NRCAM: DoRothEA, ENCODE-proximal, PAZAR, ReMap
- NRG1: DoRothEA, ENCODE-proximal, PAZAR, ReMap
- NRP1: DoRothEA, ENCODE-proximal, PAZAR
- NRP2: DoRothEA, ENCODE-distal, PAZAR, ReMap
- NSD2: DoRothEA, ENCODE-distal, JASPAR, PAZAR
- NSMAF (neutral sphingomyelinase activation associated factor): DoRothEA, ENCODE-distal, PAZAR
- NSUN4: DoRothEA, ENCODE-proximal, PAZAR
- NTF3: DoRothEA, ENCODE-distal, PAZAR
- NTS: DoRothEA, ENCODE-proximal, PAZAR
- NUDT1: DoRothEA, ENCODE-distal, PAZAR
- NUDT17: DoRothEA, ENCODE-proximal, HOCOMOCO, JASPAR, PAZAR
- NUDT3: DoRothEA, ENCODE-distal, PAZAR
- NUDT8: DoRothEA, ENCODE-proximal, PAZAR
- NUS1 (NUS1 dehydrodolichyl diphosphate synthase subunit): DoRothEA, ENCODE-proximal, PAZAR
- NXPH3: DoRothEA, ENCODE-proximal, HOCOMOCO, PAZAR
- NYAP1: DoRothEA, ENCODE-proximal, HOCOMOCO, PAZAR
- ODAD1: DoRothEA, ENCODE-proximal, HOCOMOCO, JASPAR, PAZAR
- ODAD3: DoRothEA, ENCODE-proximal, PAZAR
- ODR4: DoRothEA, ENCODE-proximal, PAZAR
- OLA1 (Obg like ATPase 1): DoRothEA, ENCODE-distal, PAZAR
- OLFM2 (olfactomedin 2): DoRothEA, ENCODE-distal, PAZAR
- OLFML3: DoRothEA, ENCODE-proximal, PAZAR
- OMA1: DoRothEA, ENCODE-proximal, PAZAR
- OPTN: DoRothEA, ENCODE-distal, ENCODE-proximal, PAZAR
- OR2L13: DoRothEA, ENCODE-proximal, HOCOMOCO, JASPAR, PAZAR
- OSER1: DoRothEA, ENCODE-proximal, PAZAR
- OSGEPL1: DoRothEA, ENCODE-proximal, PAZAR
- OXTR: DoRothEA, ENCODE-proximal, PAZAR
- P2RY11: DoRothEA, ENCODE-distal, PAZAR
- P2RY8: ENCODE-distal
- P3H3: DoRothEA, ENCODE-proximal, PAZAR
- P4HB: DoRothEA, ENCODE-distal, PAZAR
- PAF1: ARACNe-GTEx, DoRothEA, ENCODE-proximal, PAZAR
- PAFAH2: DoRothEA, ENCODE-proximal, PAZAR
- PAGR1: DoRothEA, ENCODE-proximal, PAZAR
- PALM3: DoRothEA, ENCODE-proximal, PAZAR
- PANK4: ARACNe-GTEx, DoRothEA, PAZAR; PMID 20219941
- PARD6B: DoRothEA, ENCODE-distal, ENCODE-proximal, PAZAR
- PARK7: DoRothEA, PAZAR; PMID 21795385
- PARL: DoRothEA, ENCODE-proximal, PAZAR
- PARP14: DoRothEA, ENCODE-distal, PAZAR
- PARP3: DoRothEA, ENCODE-proximal, HOCOMOCO, PAZAR
- PAX6: CollecTRI, DoRothEA, ExTRI, GEREDB, TRRUST; PMID 15096508, 15659382, 16723452, 17122106, 18224715, 21695148, 22426149, 24354619
- PAXBP1: ENCODE-proximal
- PBXIP1: CollecTRI, DoRothEA, PAZAR, TRRUST; PMID 22187427
- PCBD2: DoRothEA, ENCODE-proximal, PAZAR
- PCBP2: DoRothEA, ENCODE-proximal, PAZAR
- PCDH10: DoRothEA, ENCODE-proximal, PAZAR
- PCDH17: DoRothEA, ENCODE-proximal, PAZAR
- PCDH7: DoRothEA, ENCODE-proximal, PAZAR
- PCDHAC1: ENCODE-proximal
- PCDHGA10 (protocadherin gamma subfamily A, 10): DoRothEA, ENCODE-proximal, PAZAR
- PCDHGA11: DoRothEA, ENCODE-proximal, PAZAR
- PCDHGA12: DoRothEA, ENCODE-proximal, PAZAR
- PCDHGB6 (protocadherin gamma subfamily B, 6): DoRothEA, ENCODE-proximal, PAZAR
- PCDHGB7: DoRothEA, ENCODE-proximal, PAZAR
- PCK2: ENCODE-proximal
- PCNA: ARACNe-GTEx, DoRothEA, ENCODE-proximal, PAZAR
- PCOTH (prostate and testis expressed opposite C1QTNF9B and MIPEP): ENCODE-proximal
- PCP4: DoRothEA, ENCODE-proximal, PAZAR
- PCYT1B: ENCODE-distal
- PDE1C: DoRothEA, ENCODE-distal, PAZAR, ReMap
- PDE4A (phosphodiesterase 4A): DoRothEA, ENCODE-proximal, PAZAR, ReMap
- PDGFRA: DoRothEA, ENCODE-distal, ENCODE-proximal, PAZAR
- PDGFRL: DoRothEA, ENCODE-proximal, PAZAR
- PDHA1: DoRothEA, ENCODE-proximal, PAZAR
- PDIK1L: DoRothEA, ENCODE-distal, PAZAR
- PDLIM2: DoRothEA, ENCODE-proximal, PAZAR
- PDRG1: DoRothEA, ENCODE-proximal, PAZAR
- PDS5A: ARACNe-GTEx, DoRothEA, ENCODE-proximal, PAZAR
- PDS5B (PDS5 cohesin associated factor B): ARACNe-GTEx, DoRothEA, ENCODE-proximal, HOCOMOCO, PAZAR
- PDZD9: DoRothEA, ENCODE-proximal, HOCOMOCO, JASPAR, PAZAR
- PEAR1: DoRothEA, ENCODE-distal, PAZAR
- PECAM1: ENCODE-proximal
- PECR (peroxisomal trans-2-enoyl-CoA reductase): DoRothEA, ENCODE-distal, PAZAR
- PER3: DoRothEA, PAZAR; PMID 21795385
- PERM1: DoRothEA, PAZAR; PMID 20219941, 21795385
- PERP: DoRothEA, ENCODE-distal, ENCODE-proximal, PAZAR
- PEX10: DoRothEA, PAZAR; PMID 20219941
- PEX14: DoRothEA, PAZAR; PMID 21795385
- PFDN4: DoRothEA, ENCODE-proximal, HOCOMOCO, PAZAR
- PFDN6: ENCODE-proximal
- PFKFB3: DoRothEA, ENCODE-proximal, PAZAR
- PGAM1: DoRothEA, ENCODE-proximal, PAZAR
- PGAP6 (post-GPI attachment to proteins 6): DoRothEA, ENCODE-distal, PAZAR
- PHAX: ARACNe-GTEx, DoRothEA, ENCODE-proximal, PAZAR
- PHB1: DoRothEA, ENCODE-proximal, PAZAR
- PHKG1: DoRothEA, ENCODE-proximal, PAZAR
- PHOSPHO1: DoRothEA, ENCODE-proximal, PAZAR
- PIGC: ARACNe-GTEx, DoRothEA, ENCODE-proximal, JASPAR, PAZAR
- PIGO: DoRothEA, ENCODE-proximal, PAZAR
- PIGZ: DoRothEA, ENCODE-distal, PAZAR
- PIK3CD: DoRothEA, PAZAR; PMID 21795385
- PIK3R5: DoRothEA, ENCODE-distal, PAZAR
- PINK1: DoRothEA, ENCODE-proximal, PAZAR
- PIP5K1C: DoRothEA, ENCODE-proximal, PAZAR
- PISD: DoRothEA, ENCODE-distal, PAZAR
- PITPNC1: DoRothEA, ENCODE-proximal, PAZAR, ReMap
- PKN3 (protein kinase N3): DoRothEA, ENCODE-proximal, PAZAR
- PLA1A: DoRothEA, ENCODE-distal, PAZAR
- PLA2G4F: DoRothEA, ENCODE-distal, PAZAR
- PLCD3: DoRothEA, ENCODE-proximal, PAZAR
- PLCG2: DoRothEA, ENCODE-distal, PAZAR, ReMap
- PLCH2: DoRothEA, PAZAR; PMID 20219941
- PLCL1 (phospholipase C like 1 (inactive)): DoRothEA, ENCODE-proximal, PAZAR
- PLEKHG2: DoRothEA, ENCODE-proximal, PAZAR
- PLEKHG4: DoRothEA, ENCODE-proximal, HOCOMOCO, JASPAR, PAZAR
- PLEKHG5: DoRothEA, ENCODE-proximal, HOCOMOCO, PAZAR, ReMap; PMID 21795385
- PLEKHJ1: DoRothEA, ENCODE-proximal, PAZAR
- PLEKHS1: DoRothEA, ENCODE-distal, PAZAR
- PLK3: DoRothEA, ENCODE-proximal, PAZAR
- PLPP3: DoRothEA, ENCODE-proximal, PAZAR
- PLXNB1: DoRothEA, ENCODE-proximal, PAZAR
- PLXNB3: CollecTRI, DoRothEA, DoRothEA-A, ENCODE-proximal, HOCOMOCO, JASPAR, ORegAnno, PAZAR; PMID 22951020
- PMEPA1: DoRothEA, ENCODE-distal, PAZAR
- PMF1: DoRothEA, ENCODE-proximal, PAZAR
- PMP22: DoRothEA, ENCODE-proximal, PAZAR
- PMPCB: CollecTRI, DoRothEA, DoRothEA-A, ENCODE-proximal, JASPAR, ORegAnno, PAZAR; PMID 22951020
- PNPO: DoRothEA, ENCODE-proximal, PAZAR
- PODXL: DoRothEA, ENCODE-proximal, PAZAR
- POLD4: DoRothEA, ENCODE-proximal, PAZAR
- POLR1F: DoRothEA, ENCODE-proximal, HOCOMOCO, JASPAR, PAZAR
- POLR2C: DoRothEA, ENCODE-proximal, PAZAR
- POLR2H (RNA polymerase II, I and III subunit H): DoRothEA, ENCODE-proximal, PAZAR
- POLR2J: DoRothEA, ENCODE-proximal, PAZAR
- POLR2J3: ENCODE-distal, ENCODE-proximal
- POLR3A: DoRothEA, ENCODE-proximal, PAZAR
- POLR3B: DoRothEA, ENCODE-proximal, PAZAR
- POLR3E: DoRothEA, ENCODE-proximal, PAZAR
- POMK: ENCODE-proximal
- POMT2: CollecTRI, DoRothEA, DoRothEA-A, ORegAnno, PAZAR; PMID 22951020
- POU1F1: CollecTRI, DoRothEA, DoRothEA-A, ORegAnno, PAZAR; PMID 22951020
- PPA2: DoRothEA, ENCODE-proximal, PAZAR
- PPARD: CollecTRI, DoRothEA, DoRothEA-A, ENCODE-proximal, ORegAnno, PAZAR; PMID 22951020
- PPIF: DoRothEA, ENCODE-proximal, PAZAR
- PPIP5K2: DoRothEA, ENCODE-distal, PAZAR
- PPM1D: DoRothEA, ENCODE-proximal, PAZAR
- PPM1F: DoRothEA, ENCODE-proximal, HOCOMOCO, JASPAR, PAZAR
- PPM1J: DoRothEA, ENCODE-proximal, PAZAR
- PPP1R1B: DoRothEA, ENCODE-proximal, PAZAR
- PPP1R3B: DoRothEA, ENCODE-proximal, PAZAR
- PPP1R3E (protein phosphatase 1 regulatory subunit 3E): DoRothEA, ENCODE-proximal, PAZAR
- PPP1R9B: DoRothEA, ENCODE-proximal, PAZAR
- PPP2CB: DoRothEA, ENCODE-proximal, PAZAR
- PPP2R5C: DoRothEA, ENCODE-distal, PAZAR
- PPP5C: DoRothEA, ENCODE-proximal, PAZAR
- PPRC1: CollecTRI, DoRothEA, DoRothEA-A, ORegAnno, PAZAR; PMID 22951020
- PRAME: DoRothEA, ENCODE-proximal, HOCOMOCO, JASPAR, PAZAR
- PRAMEF1: DoRothEA, PAZAR; PMID 21795385
- PRDM16: DoRothEA, PAZAR, ReMap; PMID 20219941, 21795385
- PRDM2: DoRothEA, PAZAR, ReMap; PMID 21795385
- PRDM7: DoRothEA, ENCODE-proximal, PAZAR
- PREP: DoRothEA, ENCODE-proximal, PAZAR
- PRICKLE2: DoRothEA, ENCODE-proximal, PAZAR, ReMap
- PRICKLE4: DoRothEA, ENCODE-proximal, PAZAR
- PRKAB1: DoRothEA, ENCODE-proximal, HOCOMOCO, PAZAR
- PRKAB2 (protein kinase AMP-activated non-catalytic subunit beta 2): DoRothEA, ENCODE-proximal, HOCOMOCO, PAZAR
- PRKCB (protein kinase C beta): DoRothEA, ENCODE-distal, PAZAR, ReMap
- PRKCZ: DoRothEA, PAZAR, ReMap; PMID 20219941, 21795385
- PRMT1: DoRothEA, ENCODE-proximal, PAZAR
- PRMT3: DoRothEA, ENCODE-proximal, HOCOMOCO, JASPAR, PAZAR
- PRMT5: DoRothEA, ENCODE-proximal, PAZAR
- PRNP: DoRothEA, ENCODE-distal, PAZAR
- PRNT: DoRothEA, ENCODE-proximal, ORegAnno, PAZAR
- PROC: DoRothEA, ENCODE-distal, PAZAR
- PRPF18: ARACNe-GTEx, DoRothEA, ENCODE-proximal, PAZAR
- PRPF6: DoRothEA, ENCODE-proximal, PAZAR
- PRPSAP1: DoRothEA, ENCODE-distal, PAZAR
- PRR15L: ENCODE-distal
- PRR7: DoRothEA, ENCODE-proximal, PAZAR
- PRSS35: CollecTRI, DoRothEA, DoRothEA-A, ENCODE-proximal, ORegAnno, PAZAR; PMID 22951020
- PRSS48: DoRothEA, ENCODE-proximal, HOCOMOCO, JASPAR, PAZAR
- PRSS50: DoRothEA, ENCODE-proximal, PAZAR
- PRXL2B (peroxiredoxin like 2B): DoRothEA, PAZAR; PMID 20219941
- PSG2: DoRothEA, ENCODE-proximal, PAZAR
- PSG4: DoRothEA, ENCODE-proximal, PAZAR
- PSG5: ENCODE-proximal
- PSG9: ENCODE-proximal
- PSMB7: DoRothEA, ENCODE-proximal, PAZAR, ReMap
- PSMB9: DoRothEA, ENCODE-distal, ENCODE-proximal, PAZAR
- PSMC4: DoRothEA, ENCODE-proximal, PAZAR
- PSMC5: DoRothEA, ENCODE-proximal, PAZAR
- PSMD1: DoRothEA, ENCODE-proximal, JASPAR, PAZAR
- PSMD11: DoRothEA, ENCODE-proximal, PAZAR
- PSMD3: DoRothEA, ENCODE-proximal, PAZAR
- PSMD6: DoRothEA, ENCODE-proximal, PAZAR
- PSMD9: DoRothEA, ENCODE-proximal, PAZAR
- PTGER1: DoRothEA, ENCODE-proximal, PAZAR
- PTGIR: DoRothEA, ENCODE-distal, PAZAR
- PTHLH (parathyroid hormone like hormone): DoRothEA, ENCODE-distal, PAZAR
- PTK6: DoRothEA, ENCODE-proximal, PAZAR
- PTMA: DoRothEA, ENCODE-proximal, PAZAR, ReMap
- PTPA: CollecTRI, DoRothEA, DoRothEA-A, JASPAR, ORegAnno, PAZAR; PMID 22951020
- PTPN6: DoRothEA, ENCODE-proximal, PAZAR
- PTPRE: DoRothEA, ENCODE-distal, PAZAR, ReMap
- PTPRG: CollecTRI, DoRothEA, PAZAR, ReMap, TRRUST; PMID 21150880
- PTPRS (protein tyrosine phosphatase receptor type S): DoRothEA, ENCODE-distal, PAZAR, ReMap
- PTPRU: DoRothEA, ENCODE-proximal, HOCOMOCO, JASPAR, PAZAR
- QKI: DoRothEA, ENCODE-distal, PAZAR
- QRFP: DoRothEA, ENCODE-proximal, PAZAR
- R3HCC1: DoRothEA, ENCODE-proximal, PAZAR
- RAB2B: DoRothEA, ENCODE-proximal, PAZAR
- RAB37: DoRothEA, ENCODE-proximal, PAZAR
- RAB38: DoRothEA, ENCODE-distal, PAZAR
- RAB3IL1: DoRothEA, ENCODE-distal, PAZAR
- RAB5IF: DoRothEA, ENCODE-proximal, PAZAR
- RAB8A (RAB8A, member RAS oncogene family): ARACNe-GTEx, DoRothEA, ENCODE-proximal, PAZAR
- RABAC1: DoRothEA, ENCODE-proximal, PAZAR
- RABGGTA: DoRothEA, ENCODE-proximal, PAZAR
- RAD21: ARACNe-GTEx, CollecTRI, DoRothEA, ExTRI, PAZAR, TRRUST; PMID 19369356, 19826084
- RAD51C: DoRothEA, ENCODE-proximal, PAZAR
- RAD51D: DoRothEA, ENCODE-proximal, PAZAR
- RAD52: DoRothEA, ENCODE-proximal, HOCOMOCO, JASPAR, PAZAR
- RADIL: DoRothEA, ENCODE-proximal, HOCOMOCO, PAZAR
- RAET1E: DoRothEA, ENCODE-distal, PAZAR
- RALGAPA1: DoRothEA, ENCODE-proximal, PAZAR
- RALGAPB (Ral GTPase activating protein non-catalytic subunit beta): DoRothEA, ENCODE-proximal, PAZAR
- RAMP1: DoRothEA, ENCODE-distal, PAZAR
- RAPGEF1: DoRothEA, ENCODE-proximal, HOCOMOCO, PAZAR, ReMap
- RARRES1: CollecTRI, DoRothEA, ExTRI, PAZAR, SIGNOR, TRRUST; PMID 22615834
- RARS1: DoRothEA, ENCODE-proximal, PAZAR
- RASAL3: DoRothEA, ENCODE-distal, PAZAR
- RBIS (ribosomal biogenesis factor): DoRothEA, ENCODE-proximal, PAZAR
- RBL2: CollecTRI, DoRothEA, ExTRI, NTNU.Curated, PAZAR, TRRUST; PMID 21325284
- RBM15B: DoRothEA, ENCODE-proximal, PAZAR
- RBM17 (RNA binding motif protein 17): DoRothEA, ENCODE-proximal, PAZAR
- RBM19: DoRothEA, ENCODE-proximal, PAZAR, ReMap
- RBM24: DoRothEA, ENCODE-distal, PAZAR
- RBM4: ENCODE-distal
- RBM45: DoRothEA, ENCODE-proximal, PAZAR
- RBPJL: DoRothEA, ENCODE-proximal, HOCOMOCO, JASPAR, PAZAR
- RCC1: DoRothEA, ENCODE-proximal, HOCOMOCO, PAZAR
- RCOR2 (REST corepressor 2): DoRothEA, ENCODE-proximal, PAZAR
- RECQL5: DoRothEA, ENCODE-distal, PAZAR
- REEP5: DoRothEA, ENCODE-proximal, PAZAR
- RELT: DoRothEA, ENCODE-proximal, PAZAR
- RENBP: ENCODE-proximal
- REPS1 (RALBP1 associated Eps domain containing 1): DoRothEA, ENCODE-proximal, HOCOMOCO, JASPAR, PAZAR
- RERE: DoRothEA, PAZAR, ReMap; PMID 21795385
- RERG: DoRothEA, ENCODE-proximal, HOCOMOCO, JASPAR, PAZAR
- REX1BD: DoRothEA, ENCODE-proximal, PAZAR
- REXO1: DoRothEA, ENCODE-proximal, JASPAR, PAZAR
- RFPL2: DoRothEA, ENCODE-proximal, PAZAR
- RFX7 (regulatory factor X7): DoRothEA, ENCODE-proximal, PAZAR
- RGMB: DoRothEA, ENCODE-proximal, HOCOMOCO, PAZAR
- RGPD5: ENCODE-proximal
- RGPD8: DoRothEA, ENCODE-proximal, PAZAR
- RGS1: DoRothEA, ENCODE-distal, PAZAR
- RGS13: DoRothEA, ENCODE-distal, PAZAR
- RGS4 (regulator of G protein signaling 4): DoRothEA, ENCODE-proximal, PAZAR
- RGS9: DoRothEA, ENCODE-proximal, HOCOMOCO, JASPAR, PAZAR, ReMap
- RHBG: DoRothEA, ENCODE-distal, PAZAR
- RHCG: DoRothEA, ENCODE-distal, PAZAR, ReMap
- RHD: ENCODE-distal
- RHOC: ENCODE-proximal
- RHOF: DoRothEA, ENCODE-proximal, PAZAR
- RHOT2 (ras homolog family member T2): ENCODE-proximal
- RHOXF2: ENCODE-distal
- RHOXF2B: ENCODE-distal
- RINT1: DoRothEA, ENCODE-proximal, PAZAR
- RIPK3: ENCODE-proximal
- RIPOR1: DoRothEA, ENCODE-proximal, PAZAR, ReMap
- RIPOR3: DoRothEA, ENCODE-distal, ENCODE-proximal, PAZAR
- RMI2: DoRothEA, ENCODE-distal, PAZAR
- RNASE4: DoRothEA, ENCODE-distal, ENCODE-proximal, PAZAR
- RNASE7: ENCODE-distal
- RNASEH2A: ENCODE-distal
- RNASET2: DoRothEA, ENCODE-distal, PAZAR
- RND3 (Rho family GTPase 3): DoRothEA, ENCODE-distal, ENCODE-proximal, PAZAR
- RNF14: ARACNe-GTEx, DoRothEA, ENCODE-proximal, PAZAR
- RNF141: DoRothEA, ENCODE-proximal, PAZAR
- RNF215: DoRothEA, ENCODE-proximal, HOCOMOCO, JASPAR, PAZAR
- RNF216 (ring finger protein 216): DoRothEA, ENCODE-proximal, PAZAR
- RNF216P1: DoRothEA, ENCODE-proximal, PAZAR
- RNF223: DoRothEA, PAZAR; PMID 20219941
- RNF43: DoRothEA, ENCODE-proximal, PAZAR
- RNF7: DoRothEA, ENCODE-proximal, PAZAR
- RNFT1: ENCODE-proximal
- ROM1 (retinal outer segment membrane protein 1): DoRothEA, ENCODE-proximal, PAZAR
- ROS1: DoRothEA, ENCODE-distal, PAZAR
- RP9: DoRothEA, ENCODE-proximal, PAZAR
- RPGR: DoRothEA, ENCODE-proximal, PAZAR
- RPL10A: DoRothEA, ENCODE-proximal, PAZAR
- RPL13A: DoRothEA, ENCODE-distal, PAZAR
- RPL18A: DoRothEA, ENCODE-proximal, PAZAR
- RPL22: DoRothEA, PAZAR; PMID 21795385
- RPL26: DoRothEA, ENCODE-proximal, PAZAR
- RPL26L1: DoRothEA, ENCODE-proximal, PAZAR
- RPL27: DoRothEA, ENCODE-proximal, PAZAR
- RPL32: ENCODE-distal
- RPL36: DoRothEA, ENCODE-proximal, PAZAR
- RPL38: DoRothEA, ENCODE-distal, ENCODE-proximal, JASPAR, PAZAR
- RPL39L: CollecTRI, DoRothEA, DoRothEA-A, ORegAnno, PAZAR; PMID 22951020
- RPL5: DoRothEA, ENCODE-proximal, JASPAR, PAZAR
- RPLP0: DoRothEA, ENCODE-proximal, PAZAR
- RPP14: DoRothEA, ENCODE-proximal, HOCOMOCO, JASPAR, PAZAR
- RPP30: CollecTRI, DoRothEA, DoRothEA-A, ENCODE-proximal, ORegAnno, PAZAR; PMID 22951020
- RPRM: DoRothEA, ENCODE-proximal, PAZAR
- RPS14: DoRothEA, ENCODE-proximal, PAZAR
- RPS15: DoRothEA, ENCODE-proximal, PAZAR
- RPS18: ENCODE-proximal
- RPS20: DoRothEA, ENCODE-proximal, PAZAR
- RPS29: DoRothEA, ENCODE-proximal, PAZAR
- RPS3A: DoRothEA, ENCODE-proximal, PAZAR
- RPS4X: DoRothEA, ENCODE-distal, ENCODE-proximal, PAZAR
